ZNF224 (zinc finger protein 224)
Homo sapiens, HTRIdb

Content: experimentally verified transcription factor binding to human genes, grouped by technique and paper

Chromatin Immunoprecipitation, PMID 16150558 (1):
ALDOA
